A KEGG ortholog group

Name of this ortholog: PRELI domain-containing protein 2 mitochondrial
KEGG ortholog K27965
Symbol: PRELID2

Genes in model organisms
Homo sapiens (human): PRELID2
Rattus norvegicus (rat): Prelid2
